# ferredoxin-type protein NapH
KEGG ortholog K02574
Symbol: napH

Functional classification
KEGG Orthology (KO) > Not Included in Pathway or Brite > Unclassified: metabolism > Energy metabolism

Genes in model organisms
Escherichia coli K-12 MG1655: napH

Cross-references
COG: COG0348
